NEK1 (NIMA (never in mitosis gene a)-related kinase 1)
Signalling relations curated in SPIKE. Organism: Homo sapiens.

Interacts with: EXOSC4 (Y2H) [PMID 15231747, 17145710]; YWHAH (Y2H) [PMID 14690447, 17145710]; ATRX (Y2H) [PMID 17145710]; CTNNAL1 (Y2H) [PMID 17145710]; RAD54L (Y2H) [PMID 14690447]; PPP2R5D (Y2H) [PMID 17145710]; KIF3A (Y2H) [PMID 17145710]; FEZ1 (Y2H) [PMID 17145710]; ZNF350 (Y2H) [PMID 14690447]; FEZ2 (Y2H) [PMID 17145710]; TSC2 (Y2H) [PMID 14690447, 17145710]; TP53BP1 (Y2H) [PMID 17145710]; MRE11 (Y2H) [PMID 14690447, 17145710]; NEK1 (Y2H) [PMID 14690447]; NEK1 (Y2H) [PMID 14690447]